Pathway figure: The regulation of aluminium tolerance through citrate efflux in pigeon pea
Paper: CcNFYB3‐CcMATE35 and LncRNA CcLTCS‐CcCS modules jointly regulate the efflux and synthesis of citrate to enhance aluminium tolerance in pigeon pea. Biying Dong, et al. Plant Biotechnol J. 2023 Sep 30;22(1):380. PMC10754017, F10

Caption: Model for the regulation of aluminium tolerance through citrate efflux in pigeon pea. The mechanism of aluminium tolerance in pigeon pea plant roots is mainly based on the chelation of Al3+ by the OA anion. The mechanism of this process involves the leakage of OA anions through carriers (MATE) on the plasma membrane. Specifically, on one pathway, aluminium stress positively promotes the expression of the transcription factors CcNFYB3. The transcription factors CcNFYB3 can bind to the promoters of CcMATE35, and promote the transcription of CcMATE35 proteins, thereby promoting the release of citrate. On the other pathway, under Al stress, the expression of CcLTCS enhanced and positively regulated the expression of CcCS, promoted the synthesis of citrate, and also enhanced the tolerance of plants to Al. These two pathways synergistically regulate the efflux and synthesis of citrate and play an important role in the resistance of plants to aluminium stress.
